CDC26 (SGD:S000001932)
Organism: Saccharomyces cerevisiae S288C
Type: Gene Ontology causal activity model

Annotated activities:
- CDC26 acts in chromatin organization [PMID 12399376]
- CDC26 acts in protein ubiquitination [PMID 8895471]
- CDC26 acts in anaphase-promoting complex-dependent catabolic process [PMID 8895471]
Other statements:
- CDC26 (contributes to ubiquitin protein ligase activity) [PMID 8895471]
- CDC26 (located in cytosol) [PMID 22932476]
- CDC26 (located in nucleus) [PMID 22932476]
- CDC26 (part of anaphase-promoting complex) [PMID 9469814]